vanillate/3-O-methylgallate O-demethylase
KEGG ortholog K15066
Symbol: ligM
EC: 2.1.1.341

Reactions catalysed:
* 3-O-Methylgallate + Tetrahydrofolate <=> Gallate + 5-Methyltetrahydrofolate (R09271)
* Vanillate + Tetrahydrofolate <=> 3,4-Dihydroxybenzoate + 5-Methyltetrahydrofolate (R10136)

Pathways:
* Aminobenzoate degradation (map00627)
* Metabolic pathways (map01100)
* Microbial metabolism in diverse environments (map01120)

Functional classification:
* Enzymes > 2. Transferases > 2.1  Transferring one-carbon groups > 2.1.1  Methyltransferases > 2.1.1.341  vanillate/3-O-methylgallate O-demethylase

Cross-references:
* COG: COG0404

References:
* Abe T et al. A tetrahydrofolate-dependent O-demethylase, LigM, is crucial for catabolism of vanillate and syringate in Sphingomonas paucimobilis SYK-6. J Bacteriol 187:2030-7 (2005) doi:10.1128/JB.187.6.2030-2037.2005
